Enzyme: proline 3-hydroxylase
EC 1.14.11.28
Class: Oxidoreductases > Acting on paired donors, with incorporation or reduction of molecular oxygen > With 2-oxoglutarate as one donor, and incorporation of one atom of oxygen into each donor
Systematic name: L-proline,2-oxoglutarate:oxygen oxidoreductase (3-hydroxylating)
Also called: P-3-H

[Reaction]
- L-proline + 2-oxoglutarate + O2 = cis-3-hydroxy-L-proline + succinate + CO2

[Reactions in KEGG]
- L-Proline + 2-Oxoglutarate + Oxygen <=> cis-3-Hydroxy-L-proline + Succinate + CO2 (R09572)

[Substrates]
- L-proline; 2-oxoglutarate; O2

[Products]
- cis-3-hydroxy-L-proline; succinate; CO2

[Comment]
- Requires iron(II) for activity. Unlike the proline hydroxylases involved in collagen biosynthesis [EC 1.14.11.2 (procollagen-proline dioxygenase) and EC 1.14.11.7 (procollagen-proline 3-dioxygenase)], this enzyme does not require ascorbate for activity although it does increase the activity of the enzyme [2]. The enzyme is specific for L-proline as D-proline, trans-4-hydroxy-L-proline, cis-4-hydroxy-L-proline and 3,4-dehydro-DL-proline are not substrates [2].

[Orthologs]
- proline 3-hydroxylase (P3H, K20149)

[History]
- EC 1.14.11.28 created 2006

[References]
- Mori H et al. Detection of Novel Proline 3-Hydroxylase Activities in Streptomyces and Bacillus spp. by Regio- and Stereospecific Hydroxylation of l-Proline. Appl Environ Microbiol 62:1903-1907 (1996) PMID:16535329
- Mori H et al. Purification and cloning of a proline 3-hydroxylase, a novel enzyme which hydroxylates free L-proline to cis-3-hydroxy-L-proline. J Bacteriol 179:5677-83 (1997) PMID:9294421
- Clifton IJ et al. Structure of proline 3-hydroxylase. Evolution of the family of 2-oxoglutarate dependent oxygenases. Eur J Biochem 268:6625-36 (2001) PMID:11737217
